Increased, Expression of LXR activated genes
Key event 2199, AOP-Wiki

Level of organisation: Molecular
Component: process gene expression (GO:0010467), action increased
Upstream events: Activation, LXR
Downstream events: Synthesis, De Novo Fatty Acid (FA)
Taxa (evidence): Vertebrates (high)
Life stages: Adult (high), Juvenile (moderate)
Sex: Unspecific (high)

Part of:
- Liver X Receptor (LXR) activation leads to liver steatosis (AOP 518, as key event)

How it works:
Liver X receptor (LXR) gene expression activate a suite of genes responsible for de novo fatty acid synthesis. These genes include: Fatty Acid Synthase (FAS); Sterol Response Element Binding Proteins (SREBP); Carbohydrate Response Element Binding Proteins (ChREBP); stearoyl-CoA desaturase 1 (SCD1) (Schultz et al. 2000, Grefhorst et al. 2002; Kotokorpi et al. 2007; Nguyen et al. 2008).

How it is measured or detected:
Differences are measured by changes in gene expression and protein levels. Effects on expression of downstream genes can be investigating using metabolomics and RT-qPCR approaches.

Taxonomic applicability:
Life Stage: Older individuals are more likely to manifest this adverse outcome pathway (adults > juveniles) due to increased opportunity to upregulate gene expression.
Sex: Applies to both males and females.
Taxonomic: Appears to be present broadly in vertebrates, with most representative studies in mammals (humans, lab mice, lab rats).

References:
Grefhorst, A., Elzinga, B.M., Voshol, P.J., Plösch, T., Kok, T., Bloks, V.W., van der Sluijs, F.H., Havekes, L.M., Romijn, J.A., Verkade, H.J., and Kuipers, F. 2002. Stimulation of Lipogenesis by Pharmacological Activation of the Liver X Receptor Leads to Production of Large, Triglyceride-rich Very Low Density Lipoprotein Particles. The Journal of Biological Chemistry 277(37): 34182–34190.
Kotokorpi, P., Ellis, E., Parini, P., Nilsson, L.-M., Strom, S., Steffensen, K.R., Gustafsson, J.-A., and Mode, A. 2007. Physiological Differences between Human and Rat Primary Hepatocytes in Response to Liver X Receptor Activation by 3-[3-[N-(2-Chloro-3-trifluoromethylbenzyl)-(2,2-diphenylethyl)amino]propyloxy]phenylacetic Acid Hydrochloride (GW3965). Molecular Pharmacology 72(4): 947-955.
Nguyen, P., Leray, V., Diez, M., Serisier, S., Le Bloc’h, J., Siliart, B., and Dumon, H. 2008. Liver lipid metabolism. Journal of Animal Physiology and Animal Nutrition 92: 272–283.
Schultz, J.R., Tu, H., Luk, A., Repa, J.J., Medina, J.C., Li, L., Schwendner, S., Wang, S., Thoolen, M., Mangelsdorf, D.J., Lustig, K.D., and Shan, B. 2000. Role of LXRs in control of lipogenesis. Genes and Development 14:2831–2838.